Dutasteride
Homo sapiens, Comparative Toxicogenomics Database, MeSH D000068538

Dutasteride results in increased expression of mRNA:
- AR, CCND1, CYP11B2, ERBB2, HSD17B1, HSD17B3, SOS1, VCAM1 (PMID 17636412)
- AKR1C1, AKR1C2, AKR1C3 (PMID 16806904)

Dutasteride results in decreased expression of mRNA:
- ADI1, CALR, EAF2 (PMID 20564326)
- DHCR24, KLK2, KLK3 (PMID 17636412)
- SRD5A1, SRD5A2 (PMID 16806904)

Dutasteride results in decreased activity of protein:
- KCNH2 (PMID 28551711)
- SRD5A1 (PMID 16806904)

Interactions in context:
- [Goserelin co-treated with Dutasteride co-treated with bicalutamide co-treated with Ketoconazole] results in decreased expression of AR protein (PMID 24323034)
- [Goserelin co-treated with Dutasteride co-treated with bicalutamide] results in decreased expression of AR protein (PMID 24323034)
- [Goserelin co-treated with Dutasteride] results in decreased expression of AR protein (PMID 24323034)
- Dutasteride promotes the reaction [Testosterone results in increased expression of CALR mRNA] (PMID 20564326)
- Dutasteride promotes the reaction [Testosterone results in increased expression of EAF2 mRNA] (PMID 20564326)
- [Goserelin co-treated with Dutasteride co-treated with bicalutamide co-treated with Ketoconazole] results in decreased expression of KLK3 protein (PMID 24323034)
- [Goserelin co-treated with Dutasteride co-treated with bicalutamide] results in decreased expression of KLK3 protein (PMID 24323034)
- [Goserelin co-treated with Dutasteride] results in decreased expression of KLK3 protein (PMID 24323034)
- [Goserelin co-treated with Dutasteride co-treated with bicalutamide co-treated with Ketoconazole] results in decreased expression of TMPRSS2 protein (PMID 24323034)
- [Goserelin co-treated with Dutasteride co-treated with bicalutamide] results in decreased expression of TMPRSS2 protein (PMID 24323034)
- [Goserelin co-treated with Dutasteride] results in decreased expression of TMPRSS2 protein (PMID 24323034)

Effects on cell and tissue processes:
- [Goserelin co-treated with Dutasteride] affects androgen metabolic process, in Tissues (PMID 24323034)
- [[Goserelin co-treated with Dutasteride] affects androgen metabolic process] which results in decreased abundance of Dihydrotestosterone, in Prostate (PMID 24323034)
- [[Goserelin co-treated with Dutasteride] affects androgen metabolic process] which results in decreased abundance of Dihydrotestosterone, in Serum (PMID 24323034)
- [[Goserelin co-treated with Dutasteride] affects androgen metabolic process] which results in decreased abundance of Testosterone, in Serum (PMID 24323034)
- [[Goserelin co-treated with Dutasteride] affects androgen metabolic process] which results in increased abundance of Testosterone, in Prostate (PMID 24323034)
- [Goserelin co-treated with Dutasteride co-treated with bicalutamide] affects androgen metabolic process, in Tissues (PMID 24323034)
- [[Goserelin co-treated with Dutasteride co-treated with bicalutamide] affects androgen metabolic process] which results in decreased abundance of Androsterone, in Serum (PMID 24323034)
- [[Goserelin co-treated with Dutasteride co-treated with bicalutamide] affects androgen metabolic process] which results in decreased abundance of Dihydrotestosterone, in Prostate (PMID 24323034)
- [[Goserelin co-treated with Dutasteride co-treated with bicalutamide] affects androgen metabolic process] which results in decreased abundance of Dihydrotestosterone, in Serum (PMID 24323034)
- [[Goserelin co-treated with Dutasteride co-treated with bicalutamide] affects androgen metabolic process] which results in decreased abundance of Testosterone, in Serum (PMID 24323034)
- [[Goserelin co-treated with Dutasteride co-treated with bicalutamide] affects androgen metabolic process] which results in increased abundance of Androstenedione, in Prostate (PMID 24323034)
- [[Goserelin co-treated with Dutasteride co-treated with bicalutamide] affects androgen metabolic process] which results in increased abundance of Testosterone, in Prostate (PMID 24323034)
- [Goserelin co-treated with Dutasteride co-treated with bicalutamide co-treated with Ketoconazole] affects androgen metabolic process, in Tissues (PMID 24323034)
- [[Goserelin co-treated with Dutasteride co-treated with bicalutamide co-treated with Ketoconazole] affects androgen metabolic process] which results in decreased abundance of Androsterone, in Serum (PMID 24323034)
- [[Goserelin co-treated with Dutasteride co-treated with bicalutamide co-treated with Ketoconazole] affects androgen metabolic process] which results in decreased abundance of Dehydroepiandrosterone, in Serum (PMID 24323034)
- [[Goserelin co-treated with Dutasteride co-treated with bicalutamide co-treated with Ketoconazole] affects androgen metabolic process] which results in decreased abundance of Dehydroepiandrosterone Sulfate, in Serum (PMID 24323034)
- [[Goserelin co-treated with Dutasteride co-treated with bicalutamide co-treated with Ketoconazole] affects androgen metabolic process] which results in decreased abundance of Dihydrotestosterone, in Prostate (PMID 24323034)
- [[Goserelin co-treated with Dutasteride co-treated with bicalutamide co-treated with Ketoconazole] affects androgen metabolic process] which results in decreased abundance of Dihydrotestosterone, in Serum (PMID 24323034)
- [[Goserelin co-treated with Dutasteride co-treated with bicalutamide co-treated with Ketoconazole] affects androgen metabolic process] which results in decreased abundance of Testosterone, in Serum (PMID 24323034)
- [[Goserelin co-treated with Dutasteride co-treated with bicalutamide co-treated with Ketoconazole] affects androgen metabolic process] which results in increased abundance of Androstenedione, in Prostate (PMID 24323034)
- [[Goserelin co-treated with Dutasteride co-treated with bicalutamide co-treated with Ketoconazole] affects androgen metabolic process] which results in increased abundance of Testosterone, in Prostate (PMID 24323034)
